Relations of Homo sapiens POU6F2 in Comparative Toxicogenomics Database, through Pathway Commons

POU6F2 is affected by 4,4'-sulfonyldiphenol [PMID 31601247]; Aflatoxin B2 alpha [PMID 30157460]; Resveratrol [PMID 23557933]; aflatoxin B1 [PMID 30157460]; belinostat [PMID 27188386]; benzo[a]pyrene [PMID 27901495, 30157460]; benzo[e]pyrene [PMID 30157460]; bis(2-ethylhexyl) phthalate [PMID 31163220]; bisphenol A [PMID 31601247]; methapyrilene [PMID 30157460]; valproic acid [PMID 25979313].